MKK2 (SGD:S000006061)
GO-CAM causal activity model. Organism: Saccharomyces cerevisiae S288C.

Annotated activities:
- MKK2 has MAP kinase kinase activity [PMID 8386320]
- MKK2 acts in regulation of fungal-type cell wall organization [PMID 8386320]
- MKK2 acts in signal transduction [PMID 8386320]
- MKK2 acts in pexophagy [PMID 20385774]
- MKK2 acts in cell integrity MAPK cascade [PMID 8386320]
Other statements:
- MKK2 (located in cellular bud neck) [PMID 12361575]
- MKK2 (located in cellular bud tip) [PMID 12361575]
- MKK2 (located in cytoplasm) [PMID 12361575]
- MKK2 (located in cytosol) [PMID 26928762]
- MKK2 (located in mating projection tip) [PMID 12361575]